Caption: Autophagy process and its regulation. Autophagy is generally divided into several steps, which include autophagy initiation, the formation of autophagosomes, the fusion of autophagosomes with lysosomes and subsequent autophagic cargos degradation. MTORC1 and AMPK are upstream key kinases that control autophagy initiation. AMPK activation (in response to low energy status) and/or MTORC1 inhibition (in response to nutrient deficiency) promotes autophagy initiation by phosphorylation and activation of ULK1 complex, which further activates VPS34/PIK3C3 phosphatidylinositol 3-kinase (PtdIns3K) complex to produce PI3P. PI3P then recruits its effector proteins such as WIPI2 to form pre-autophagosome structure. The subsequent phagophores elongation and expansion will form autophagosomes, which are controlled by ATG5–ATG12–ATG16L complex and ATG8/MAP1LC3B, two conserved ubiquitin-like conjugation systems. The fusion of autophagosomes with lysosomes to form autolysosomes, within which autophagic cargos are degraded by lysosome hydrolases. Upon dephosphorylation (e.g., upon starvation-induced MTORC1 inhibition), transcriptional factor EB (TFEB) is dissociated from 14-3-3 protein and subsequently moves from the cytosol into the nucleus, where it upregulates the expression of multiple genes responsible for autophagy and lysosome biogenesis. Thus, TFEB not only promotes the formation of autophagosomes, but also enhances lysosome functions.
Paper: Impairment of the autophagy–lysosomal pathway in Alzheimer's diseases: Pathogenic mechanisms and therapeutic potential. Wei Zhang, et al. Acta Pharm Sin B. 2022 Mar;12(3):1019-1040. PMC9069408, F2
Pathway figure: Impairment of the autophagy–lysosomal pathway in Alzheimer's diseases: Pathogenic mechanisms and therapeutic potential
